4-chlorobenzoate degradation (MetaCyc pathway; reactions matched in BKMS-react)

- palmitoyl-CoA hydrolase (EC 3.1.2.2) [Homo sapiens ACOT11, ACOT13, ACOT1, ACOT2, ACOT4, ACOT8, ACOT9, BAAT, ACOT7, MBLAC2, PLA2G6, PPT1; Mus musculus Acot11, Acot13, Acot1, Acot2, Acot3, Acot5, Acot8, Acot9, Baat, Acot7, Mblac2, Pla2g6; Saccharomyces cerevisiae S288C TES1; Escherichia coli K-12 tesA; Arabidopsis thaliana ACH2]; acyl-CoA hydrolase (EC 3.1.2.20) [Saccharomyces cerevisiae S288C ATF1; Escherichia coli K-12 tesB, yigI; Arabidopsis thaliana CNTE1, ACH2]; 4-hydroxybenzoyl-CoA thioesterase (EC 3.1.2.23): 4-Hydroxybenzoyl-CoA + H2O = 4-hydroxybenzoate + CoA
   note: natural substrates
   ids: KEGG R01301; MetaCyc 3.1.2.23-RXN; SABIO-RK 1516; BRENDA BR2508
- medium-chain acyl-CoA ligase (EC 6.2.1.2) [Homo sapiens ACSM2A, ACSM2B, ACSF2, ACSL3, ACSL6, ACSM1, ACSM3, ACSM4, ACSM5, ACSM6; Mus musculus Acsf2, Acsl3, Acsl6, Acsm1, Acsm2, Acsm3, Acsm4, Acsm5; Arabidopsis thaliana AAE11, AAE7]; benzoate-CoA ligase (EC 6.2.1.25) [Homo sapiens ACSM2A, ACSM2B, ACSM1; Mus musculus Acsm1, Acsm2; Arabidopsis thaliana AAE20]; 4-chlorobenzoate-CoA ligase (EC 6.2.1.33): 4-Chlorobenzoate + CoA + ATP = 4-chlorobenzoyl-CoA + AMP + diphosphate
   note: natural substrates
   ids: KEGG R03932; MetaCyc 6.2.1.33-RXN; SABIO-RK 3673; BRENDA BR86
- 4-hydroxybenzoate 3-monooxygenase (EC 1.14.13.2); 4-hydroxybenzoate 3-monooxygenase [NAD(P)H] (EC 1.14.13.33): 4-hydroxybenzoate + NADPH + H+ + O2 = 3,4-dihydroxybenzoate + NADP+ + H2O
   note: NADH (ec 1.14.13.33, see R1296); natural substrates
   ids: KEGG R01298; MetaCyc 1.14.13.33-RXN,4-HYDROXYBENZOATE-3-MONOOXYGENASE-RXN; BRENDA BR36759
- 4-chlorobenzoyl-CoA dehalogenase (EC 3.8.1.7): 4-chlorobenzoyl-CoA + H2O = 4-hydroxybenzoyl CoA + chloride
   note: natural substrates
   ids: KEGG R04101; MetaCyc 3.8.1.7-RXN; SABIO-RK 3828; BRENDA BR3357
Gene names in square brackets are Swiss-Prot proteins with that EC number.